Curated chemical-gene interactions, Comparative Toxicogenomics Database
Organism: Danio rerio

The compound results in increased expression of mRNA:
- cyc1, dmrt3a, elovl7b, fasn, fkbp4, hmgcs1, lipca, mbpa, mt2, mtf1, pcsk9, pparab, pparda, srebf1, srebf2, stard4 (PMID 34553086)

The compound results in decreased expression of mRNA:
- apoa1a, apoa4b.1, apoeb, dhcr7, gadd45aa, GST, ldlra, pparg, sod1, sod2, sod3b (PMID 34553086)

Effects on cell and tissue processes:
- the compound results in decreased hatching, in Zygote, Embryo, Nonmammalian (PMID 34553086)
- the compound affects regulation of lipid metabolic process, in Zygote, Embryo, Nonmammalian (PMID 34553086)
- the compound affects regulation of locomotion, in Zygote, Embryo, Nonmammalian (PMID 34553086)

Compound: diisononyl 1,2-cyclohexanedicarboxylic acid (MeSH C558012)
